# MGC139239 protein (gene MGC139239, UniProt A4FUW9, BMDBP01718)

Organism: Bos taurus
Type: enzyme
General function: Involved in nucleic acid binding

## Associated metabolites
trans-Aconitic acid; Zinc